7-[4-[4-(2,3-Dichlorophenyl)-1,4-diazepan-1-yl]butoxy]-3,4-dihydro-1H-1,8-naphthyridin-2-one
Type: chemical
Organism: Homo sapiens
Identifier: CID:56593482

Targets:
- 7-[4-[4-(2,3-Dichlorophenyl)-1,4-diazepan-1-yl]butoxy]-3,4-dihydro-1H-1,8-naphthyridin-2-one (chemical) up-regulates the activity of DRD2 by chemical activation. PMID 22025698